Regulon: IscR regulon
Species: Nitrosomonas europaea ATCC 19718
Database: RegPrecise 3
Biological process: Iron-sulfur cluster biogenesis
Effector: Iron-sulfur cluster redox state
Regulator family: Rrf2
Regulator locus tag: NE1452
Regulog: IscR - Various betaproteobacteria
Regulator type: Transcription factor
Regulation mode: activator (repressor)
Size: 8 genes in 1 operons
Method: comparative genomics reconstruction; positions are relative to the first gene's start codon

Regulated operons:
Operon iscR-iscA-sufB-sufC-sufD-sufS-sufE2-sufE3
  Site: ATAGTTGACTAATATTGTCGGGTAT at -100 (score 6.7)
  iscR (NE1452): Iron-sulfur cluster regulator IscR
  iscA (NE1451): Iron binding protein IscA for iron-sulfur cluster assembly
  sufB (NE1450): Iron-sulfur cluster assembly protein SufB
  sufC (NE1449): Iron-sulfur cluster assembly ATPase protein SufC
  sufD (NE1448): Iron-sulfur cluster assembly protein SufD
  sufS (NE1447): Cysteine desulfurase (EC 2.8.1.7), SufS subfamily
  sufE2 (NE1446): Sulfur acceptor protein SufE for iron-sulfur cluster assembly
  sufE3 (NE1445): Sulfur acceptor protein SufE for iron-sulfur cluster assembly
